MNXR201276: N-acylhexosamine oxidase

Reaction: H(+) + N-acetyl-D-glucosaminate = N-acetyl-D-glucosamino-1,5-lactone + H2O
Mass and charge balanced.
Compounds:
- H(+) (MNXM1; mnx:PROTON), H, charge 1, SMILES [H+]
- N-acetyl-D-glucosaminate (MNXM2262; chebi:38439), C8H14NO7, charge -1, SMILES CC(=O)N[C@@H](C(=O)[O-])[C@@H](O)[C@H](O)[C@H](O)CO
- N-acetyl-D-glucosamino-1,5-lactone (MNXM63557; chebi:42870), C8H13NO6, charge 0, SMILES CC(=O)N[C@H]1C(=O)O[C@H](CO)[C@@H](O)[C@@H]1O
- H2O (WATER; mnx:WATER), H2O, charge 0, SMILES [H]O[H]
EC numbers: 1.1.3.29 (N-acylhexosamine oxidase)

The same reaction in each source database:
- KEGG R12974: N-Acetyl-D-glucosamino-1,5-lactone + H2O <=> N-Acetyl-D-glucosaminate
- MetaCyc RXN-22725: N-acetyl-D-glucosamino-1,5-lactone + H2O => N-acetyl-D-glucosaminate + H+
- Rhea 69508: N-acetyl-D-glucosamino-1,5-lactone + H2O = N-acetyl-D-glucosaminate + H(+)
